A human signalling or metabolic network element (an asterisk marks a variant)

Definition:
Tir -> SHP1/2 -| (TRAF6+TAK1+TAB2)

Steps:
1. Tir (tir) activates SHP1/2 (PTPN6+PTPN11).
2. SHP1/2 inhibits (TRAF6+TAK1+TAB2) (TRAF6+MAP3K7+TAB2).

Perturbants:
- K12784 (Tir)  tir; translocated intimin receptor

Genes:
- PTPN6; protein tyrosine phosphatase non-receptor type 6 (GeneID 5777)
- PTPN11; protein tyrosine phosphatase non-receptor type 11 (GeneID 5781)
- TRAF6; TNF receptor associated factor 6 (GeneID 7189)
- MAP3K7; mitogen-activated protein kinase kinase kinase 7 (GeneID 6885)
- TAB2; TGF-beta activated kinase 1 (MAP3K7) binding protein 2 (GeneID 23118)

Name of this network: Escherichia Tir to TLR2/4-MAPK signaling pathway
KEGG network element N00926, Homo sapiens
Type: Pathogen

Network maps:
- TLR signaling (nt06517)
- Pathogenic Escherichia coli (nt06180)

Pathways:
- Pathogenic Escherichia coli infection (hsa05130)

Diseases:
- Enterohemorrhagic Escherichia coli (EHEC) infection (H00277)
- Enteropathogenic Escherichia coli (EPEC) infection (H00278)

References:
- Yan D et al. Inhibition of TLR signaling by a bacterial protein containing immunoreceptor tyrosine-based inhibitory motifs. Nat Immunol 13:1063-71 (2012) doi:10.1038/ni.2417
